Purine metabolism in Ogataea polymorpha
Subsystem of hanpo-GEM, a genome-scale metabolic model of Ogataea polymorpha. It holds 76 reactions and 61 genes.

1. adenine deaminase (r_0138), EC 3.5.4.2
   adenine + H+ + H2O -> ammonium + hypoxanthine  (cytoplasm)
   Genes: Hanpo2_16407 or Hanpo2_99963

2. hypoxanthine phosphoribosyltransferase (Hypoxanthine) (r_0562), EC 2.4.2.8
   hypoxanthine + PRPP -> diphosphate + IMP  (cytoplasm)
   Genes: Hanpo2_15072 or Hanpo2_17420
   KEGG R01132

3. 5'-nucleotidase (IMP) (r_0077), EC 3.1.3.99
   H2O + IMP -> inosine + phosphate  (cytoplasm)
   Genes: Hanpo2_16315
   Evidence: PMID 12735798
   KEGG R01126

4. inosine phosphorylase (r_0951), EC 2.4.2.1
   inosine + phosphate <-> alpha-D-ribose 1-phosphate(2-) + hypoxanthine  (cytoplasm)
   Genes: Hanpo2_76560
   Evidence: PMID 23670538

5. phosphopentomutase (r_0907), EC 5.4.2.2, 5.4.2.7
   alpha-D-ribose 1-phosphate(2-) <-> ribose-5-phosphate  (cytoplasm)
   Genes: Hanpo2_102034 or Hanpo2_75847

6. phosphoribosylpyrophosphate synthetase (r_0916), EC 2.7.6.1
   ATP + ribose-5-phosphate -> AMP + H+ + PRPP  (cytoplasm)
   Genes: ((Hanpo2_101532 or Hanpo2_81312 or Hanpo2_82340 or Hanpo2_91557) and (Hanpo2_101532 or Hanpo2_81312 or Hanpo2_82340 or Hanpo2_91557)) or ((Hanpo2_101532 or Hanpo2_81312 or Hanpo2_82340 or Hanpo2_91557) and (Hanpo2_101532 or Hanpo2_81312 or Hanpo2_82340 or Hanpo2_91557)) or ((Hanpo2_101532 or Hanpo2_81312 or Hanpo2_82340 or Hanpo2_91557) and (Hanpo2_101532 or Hanpo2_81312 or Hanpo2_82340 or Hanpo2_91557)) or ((Hanpo2_101532 or Hanpo2_81312 or Hanpo2_82340 or Hanpo2_91557) and (Hanpo2_101532 or Hanpo2_91557)) or ((Hanpo2_101532 or Hanpo2_81312 or Hanpo2_82340 or Hanpo2_91557) and (Hanpo2_101532 or Hanpo2_91557))
   Evidence: PMID 10212224

7. adenine phosphoribosyltransferase (r_0139), EC 2.4.2.7
   adenine + PRPP -> AMP + diphosphate  (cytoplasm)
   Genes: Hanpo2_83150
   Evidence: PMID 9864350
   KEGG R00190

8. guanine phosphoribosyltransferase (r_0527), EC 2.4.2.8
   guanine + PRPP -> diphosphate + GMP  (cytoplasm)
   Genes: Hanpo2_15072 or Hanpo2_17420
   KEGG R01229

9. guanylate kinase (r_0528), EC 2.7.4.8
   ATP + GMP -> ADP + GDP  (cytoplasm)
   Genes: Hanpo2_51567
   KEGG R00332

10. guanylate kinase (GMP:dATP) (r_0529), EC 2.7.4.8
   dATP + GMP <-> dADP + GDP  (cytoplasm)
   Genes: Hanpo2_51567

11. nucleoside diphosphate kinase (r_0796), EC 2.7.4.6
   ATP + dADP -> ADP + dATP  (cytoplasm)
   Genes: Hanpo2_16755
   KEGG R01137

12. phosphoribosylpyrophosphate amidotransferase (r_0915), EC 2.4.2.14
   H2O + L-glutamine + PRPP -> 5-phosphoribosylamine + diphosphate + L-glutamate  (cytoplasm)
   Genes: Hanpo2_15618
   KEGG R01072

13. phosphoribosylglycinamidine synthetase (r_0914), EC 6.3.3.1, 6.3.4.13
   5-phosphoribosylamine + ATP + L-glycine -> 5-phospho-ribosyl-glycineamide + ADP + H+ + phosphate  (cytoplasm)
   Genes: Hanpo2_7687
   KEGG R04144

14. glycinamide ribotide transformylase (r_0499), EC 2.1.2.2
   10-formyl-THF + 5-phospho-ribosyl-glycineamide -> 5'-phosphoribosyl-N-formylglycineamide + H+ + THF  (cytoplasm)
   Genes: Hanpo2_16943
   KEGG R04325

15. 5'-phosphoribosylformyl glycinamidine synthetase (r_0079), EC 6.3.5.3
   5'-phosphoribosyl-N-formylglycineamide + ATP + H2O + L-glutamine -> 5'-phosphoribosyl-N-formylglycineamidine + ADP + H+ + L-glutamate + phosphate  (cytoplasm)
   Genes: Hanpo2_84264
   KEGG R04463

16. phopshoribosylaminoimidazole synthetase (r_0855), EC 6.3.3.1, 6.3.4.13
   5'-phosphoribosyl-N-formylglycineamidine + ATP -> 5'-phosphoribosyl-5-aminoimidazole + ADP + 2 H+ + phosphate  (cytoplasm)
   Genes: Hanpo2_7687
   KEGG R04208

17. phosphoribosylaminoimidazole-carboxylase (r_0911), EC 4.1.1.21
   5'-phosphoribosyl-5-aminoimidazole + ATP + CO2 + H2O -> ADP + H+ + phosphate + phosphoribosyl-carboxy-aminoimidazole  (cytoplasm)
   Genes: Hanpo2_16332
   KEGG R04209

18. phosphoribosyl amino imidazolesuccinocarbozamide synthetase (r_0908), EC 6.3.2.6
   ATP + L-aspartate + phosphoribosyl-carboxy-aminoimidazole -> 5'-phosphoribosyl-4-(N-succinocarboxamide)-5-aminoimidazole + ADP + H+ + phosphate  (cytoplasm)
   Genes: Hanpo2_17022
   KEGG R04591

19. adenylosuccinate lyase (AICAR) (r_0151), EC 4.3.2.2
   5'-phosphoribosyl-4-(N-succinocarboxamide)-5-aminoimidazole -> AICAR + fumarate  (cytoplasm)
   Genes: Hanpo2_16362
   KEGG R04559

20. phosphoribosylaminoimidazolecarboxamide formyltransferase (r_0912), EC 2.1.2.3, 3.5.4.10
   10-formyl-THF + AICAR <-> phosphoribosyl-formamido-carboxamide + THF  (cytoplasm)
   Genes: Hanpo2_15686
   KEGG R04560

21. inosine monophosphate cyclohydrolase (r_0570), EC 2.1.2.3, 3.5.4.10
   phosphoribosyl-formamido-carboxamide <-> H2O + IMP  (cytoplasm)
   Genes: Hanpo2_15686
   KEGG R01127

22. adenylosuccinate synthase (r_0153), EC 6.3.4.4
   GTP + IMP + L-aspartate -> adenylo-succinate + GDP + 2 H+ + phosphate  (cytoplasm)
   Genes: Hanpo2_15693
   KEGG R01135

23. adenylosuccinate lyase (r_0152), EC 4.3.2.2
   adenylo-succinate <-> AMP + fumarate  (cytoplasm)
   Genes: Hanpo2_16362
   KEGG R01083

24. IMP dehydrogenase (r_0565), EC 1.1.1.205
   H2O + IMP + NAD -> H+ + NADH + xanthosine-5-phosphate  (cytoplasm)
   Genes: Hanpo2_15766
   Evidence: PMID 11003640
   KEGG R01130

25. GMP synthase (r_0514), EC 6.3.5.2
   ATP + H2O + L-glutamine + xanthosine-5-phosphate -> AMP + diphosphate + GMP + 2 H+ + L-glutamate  (cytoplasm)
   Genes: Hanpo2_15850
   KEGG R01231

26. guanosine phosphorylase (r_0949), EC 2.4.2.1
   guanosine + phosphate <-> alpha-D-ribose 1-phosphate(2-) + guanine  (cytoplasm)
   Genes: Hanpo2_76560
   Evidence: PMID 23670538

27. guanine deaminase (r_0526), EC 3.5.4.3
   guanine + H+ + H2O -> 9H-xanthine + ammonium  (cytoplasm)
   Genes: Hanpo2_101393 or Hanpo2_50441
   Evidence: PMID 15565584

28. xanthine dehydrogenase (y300031), EC 1.17.1.4
   9H-xanthine + H2O + NAD -> urate + H+ + NADH  (cytoplasm)
   Genes: Hanpo2_97043
   Evidence: PMID 1111, 1365, 2958, 2005, 04686
   Rhea 16669; KEGG R02103; MetaNetX MNXR105225

29. urate oxidase (y300032), EC 1.7.3.3
   urate + H2O + oxygen -> 5-hydroxyisourate + hydrogen peroxide  (cytoplasm)
   Genes: Hanpo2_16781
   Evidence: PMID 1111, 1365, 2958, 2005, 04686
   Rhea 21368; KEGG R02106; MetaNetX MNXR105144

30. adenosine deaminase (r_0140), EC 3.5.4.2
   adenosine + H+ + H2O -> ammonium + inosine  (cytoplasm)
   Genes: Hanpo2_16407 or Hanpo2_99963

31. adenosine kinase (r_0142), EC 2.7.1.20
   adenosine + ATP -> ADP + AMP + H+  (cytoplasm)
   Genes: Hanpo2_74996
   KEGG R00185

32. adenosine monophosphate deaminase (r_0143), EC 3.5.4.6
   AMP + H+ + H2O -> ammonium + IMP  (cytoplasm)
   Genes: Hanpo2_96086

33. adenylate cyclase (r_0147), EC 4.6.1.1
   ATP -> 3',5'-cyclic AMP + diphosphate  (cytoplasm)
   Genes: Hanpo2_101505
   KEGG R00089

34. adenylate kinase (r_0148), EC 2.7.4.3
   AMP + ATP -> 2 ADP  (cytoplasm)
   Genes: Hanpo2_23810 or Hanpo2_6139 or Hanpo2_74692 or Hanpo2_99034
   KEGG R00127

35. adenylate kinase (r_0149), EC 2.7.4.10
   AMP + ATP -> 2 ADP  (mitochondrion)
   Genes: Hanpo2_23810 or Hanpo2_6139 or Hanpo2_74692
   KEGG R00127

36. adenylate kinase (GTP) (r_0150), EC 2.7.4.10
   AMP + GTP <-> ADP + GDP  (mitochondrion)
   Genes: Hanpo2_23810 or Hanpo2_6139 or Hanpo2_74692

37. allantoinase, reaction (r_0190), EC 3.5.2.5
   allantoin + H2O <-> allantoate + H+  (cytoplasm)
   Genes: Hanpo2_47736 or Hanpo2_77970 or Hanpo2_8172
   Evidence: PMID 4604238
   KEGG R02424

38. allantoate amidinohydrolase (r_0189), EC 3.5.3.4
   allantoate + H2O <-> urea + ureidoglycolic acid  (cytoplasm)
   Genes: Hanpo2_95435
   Evidence: PMID 4604238

39. ureidoglycolate hydrolase (r_1076), EC 4.3.2.3
   2 H+ + H2O + ureidoglycolic acid -> 2 ammonium + CO2 + glyoxylate  (cytoplasm)
   Genes: Hanpo2_99881
   Evidence: PMID 1776360

40. Ap4A hydrolase (r_0204), EC 3.6.1.29
   H2O + P(1),P(4)-bis(5'-adenosyl) tetraphosphate <-> 2 ADP + 2 H+  (cytoplasm)
   Genes: Hanpo2_78083
   KEGG R00125

41. ATP adenylyltransferase (r_0223), EC 2.7.7.5, 2.7.7.53
   ADP + GTP + H+ -> P1-(5'-adenosyl),P4-(5'-guanosyl) tetraphosphate + phosphate  (cytoplasm)
   Genes: Hanpo2_12974

42. ATP adenylyltransferase (r_0224), EC 2.7.7.5, 2.7.7.53
   GDP + GTP + H+ -> P(1),P(4)-bis(5'-guanosyl) tetraphosphate + phosphate  (cytoplasm)
   Genes: Hanpo2_12974

43. ATPase, cytosolic (r_0227), EC 3.6.1.5, 3.6.3.6
   ATP [cytoplasm] + H2O [cytoplasm] -> ADP [cytoplasm] + H+ [extracellular] + phosphate [cytoplasm]
   Genes: (OLD_sce_YCR024C-A and OLD_sce_YEL017C-A and Hanpo2_88121) or (OLD_sce_YCR024C-A and OLD_sce_YEL017C-A and Hanpo2_88121) or Hanpo2_39142
   Evidence: PMID 10409709

44. deoxyadenosine deaminase (r_0328), EC 3.5.4.2
   2'-deoxyadenosine + H+ + H2O -> 2'-deoxyinosine + ammonium  (cytoplasm)
   Genes: Hanpo2_16407 or Hanpo2_99963

45. deoxyguanylate kinase (dGMP:ATP) (r_0330), EC 2.7.4.8
   ATP + dGMP <-> ADP + dGDP  (cytoplasm)
   Genes: Hanpo2_51567
   KEGG R02090

46. nucleoside diphosphate kinase (r_0798), EC 2.7.4.6
   ATP + dGDP -> ADP + dGTP  (cytoplasm)
   Genes: Hanpo2_16755
   KEGG R01857

47. nucleoside diphosphatase (r_0788), EC 3.6.1.5
   ADP + H2O -> AMP + H+ + phosphate  (cytoplasm)
   Genes: Hanpo2_39142
   Evidence: PMID 10409709
   KEGG R00122

48. nucleoside diphosphatase (r_0789), EC 3.6.1.5
   GDP + H2O -> GMP + H+ + phosphate  (cytoplasm)
   Genes: Hanpo2_39142
   Evidence: PMID 10409709
   KEGG R00328

49. nucleoside diphosphatase (r_0790), EC 3.6.1.5
   H2O + UDP -> H+ + phosphate + UMP  (cytoplasm)
   Genes: Hanpo2_39142
   Evidence: PMID 10409709
   KEGG R00155

50. nucleoside diphosphate kinase (r_0799), EC 2.7.4.6
   ATP + dTDP -> ADP + dTTP  (cytoplasm)
   Genes: Hanpo2_16755
   KEGG R02093

51. nucleoside diphosphate kinase (r_0800), EC 2.7.4.6
   ATP + GDP -> ADP + GTP  (cytoplasm)
   Genes: Hanpo2_16755
   KEGG R00330

52. nucleoside diphosphate kinase (r_0802), EC 2.7.4.6
   ATP + dIDP <-> ADP + dITP  (cytoplasm)
   Genes: Hanpo2_16755
   KEGG R03530

53. nucleoside diphosphate kinase (r_0803), EC 2.7.4.6
   ATP + dUDP <-> ADP + dUTP  (cytoplasm)
   Genes: Hanpo2_16755
   KEGG R02331

54. nucleoside triphosphatase (r_0804), EC 3.6.1.5
   GTP + H2O -> GDP + H+ + phosphate  (cytoplasm)
   Genes: Hanpo2_15744 or Hanpo2_16286 or Hanpo2_16429 or Hanpo2_22788 or Hanpo2_39142
   Evidence: PMID 10409709

55. nucleoside-diphosphate kinase (ATP:UDP) (r_0811), EC 2.7.4.6
   ATP + UDP -> ADP + UTP  (cytoplasm)
   Genes: Hanpo2_16755
   KEGG R00156

56. nucleoside triphosphatase (r_0805), EC 3.6.1.5
   H2O + UTP -> H+ + phosphate + UDP  (cytoplasm)
   Genes: Hanpo2_39142
   Evidence: PMID 10409709
   KEGG R00159

57. phosphoglucomutase (r_0888), EC 5.4.2.2
   D-glucose 6-phosphate <-> D-glucose 1-phosphate  (cytoplasm)
   Genes: Hanpo2_102034
   Evidence: PMID 18042468, 8119301
   KEGG R08639

58. purine-nucleoside phosphorylase (r_0943), EC 2.4.2.1, 2.4.2.28, 3.2.2.3
   nicotinamide ribose + phosphate -> alpha-D-ribose 1-phosphate(2-) + H+ + nicotinamide  (cytoplasm)
   Genes: Hanpo2_95162 and Hanpo2_15059 and Hanpo2_76560
   Evidence: PMID 17482543

59. guanosine phosphorylase (r_0950), EC 2.4.2.1
   guanosine + phosphate <-> alpha-D-ribose 1-phosphate(2-) + guanine  (mitochondrion)
   Genes: Hanpo2_76560
   Evidence: PMID 23670538

60. pyruvate kinase (r_0962), EC 2.7.1.40
   ADP + H+ + phosphoenolpyruvate -> ATP + pyruvate  (cytoplasm)
   Genes: Hanpo2_15725
   Evidence: PMID 6185493
   KEGG R00200

61. ribonucleotide reductase (r_0974), EC 1.17.4.1
   ADP + TRX1 -> dADP + H2O + TRX1 disulphide  (cytoplasm)
   Genes: Hanpo2_16176 or Hanpo2_16630 or Hanpo2_75480
   KEGG R02017

62. ribonucleotide reductase (r_0975), EC 1.17.4.1
   ADP + TRX1 -> dADP + H2O + TRX1 disulphide  (nucleus)
   Genes: Hanpo2_16176 or Hanpo2_16630 or Hanpo2_75480
   KEGG R02017

63. ribonucleotide reductase (r_0977), EC 1.17.4.1
   CDP + TRX1 -> dCDP + H2O + TRX1 disulphide  (nucleus)
   Genes: Hanpo2_16176 or Hanpo2_16630 or Hanpo2_75480
   KEGG R02024

64. ribonucleotide reductase (r_0978), EC 1.17.4.1
   GDP + TRX1 -> dGDP + H2O + TRX1 disulphide  (cytoplasm)
   Genes: Hanpo2_16176 or Hanpo2_16630 or Hanpo2_75480
   KEGG R02019

65. ribonucleotide reductase (r_0979), EC 1.17.4.1
   GDP + TRX1 -> dGDP + H2O + TRX1 disulphide  (nucleus)
   Genes: Hanpo2_16176 or Hanpo2_16630 or Hanpo2_75480
   KEGG R02019

66. sulfate adenylyltransferase (r_1025), EC 2.7.7.4
   ATP + H+ + sulphate -> 5'-adenylyl sulfate + diphosphate  (cytoplasm)
   Genes: Hanpo2_16498
   Evidence: PMID 197388
   KEGG R00529

67. adenylyl-sulfate kinase (r_0154), EC 2.7.1.25
   5'-adenylyl sulfate + ATP -> 3'-phospho-5'-adenylyl sulfate + ADP + H+  (cytoplasm)
   Genes: Hanpo2_25166 or OLD_rhto_RHTO0S_04e07514g
   Evidence: PMID 1654509
   KEGG R00509

68. sulfate adenylyltransferase (ADP) (r_1026), EC 2.7.7.5, 2.7.7.53
   ADP + H+ + sulphate -> 5'-adenylyl sulfate + phosphate  (cytoplasm)
   Genes: Hanpo2_12974
   Evidence: PMID 2556364
   KEGG R00530

69. nucleoside diphosphatase (r_0792), EC 3.6.1.5
   CDP + H2O -> CMP + H+ + phosphate  (cytoplasm)
   Genes: Hanpo2_39142
   KEGG R00514

70. nucleoside diphosphatase (r_0793), EC 3.6.1.5
   H2O + IDP -> H+ + IMP + phosphate  (cytoplasm)
   Genes: Hanpo2_39142
   KEGG R00961

71. nucleoside diphosphate kinase (r_0795), EC 2.7.4.6
   ATP + CDP -> ADP + CTP  (cytoplasm)
   Genes: Hanpo2_16755
   KEGG R00570

72. nucleoside triphosphatase (r_0806), EC 3.6.1.5
   CTP + H2O -> CDP + H+ + phosphate  (cytoplasm)
   Genes: Hanpo2_39142
   KEGG R00569

73. ribonucleotide reductase (r_0976), EC 1.17.4.1
   CDP + TRX1 -> dCDP + H2O + TRX1 disulphide  (cytoplasm)
   Genes: Hanpo2_16176 or Hanpo2_16630 or Hanpo2_75480
   KEGG R02024

74. nucleoside diphosphate kinase (r_0797), EC 2.7.4.6
   ATP + dCDP -> ADP + dCTP  (cytoplasm)
   Genes: Hanpo2_16755
   KEGG R02326

75. nucleoside diphosphate kinase (r_0801), EC 2.7.4.6
   ATP + IDP -> ADP + ITP  (cytoplasm)
   Genes: Hanpo2_16755
   KEGG R00722

76. nucleoside triphosphatase (r_0807), EC 3.6.1.5
   H2O + ITP -> H+ + IDP + phosphate  (cytoplasm)
   Genes: Hanpo2_39142